Pathway: glycogen biosynthesis
Organism: Dechloromonas aromatica (strain RCB)

Class: Glycan biosynthesis

Member: Glycogen synthase, gene glgA (Daro_0580), UniProt Q47IJ4, EC 2.4.1.21
  [(1->4)-alpha-D-glucosyl](n) + ADP-alpha-D-glucose = [(1->4)-alpha-D-glucosyl](n+1) + ADP + H(+) [RHEA:18189]
  Function: Synthesizes alpha-1,4-glucan chains using ADP-glucose.
  Evidence for the pathway: by sequence model
Member: 1,4-alpha-glucan branching enzyme GlgB, gene glgB (Daro_0586), UniProt Q47II8, EC 2.4.1.18
  Transfers a segment of a (1->4)-alpha-D-glucan chain to a primary hydroxy group in a similar glucan chain.
  Evidence for the pathway: by sequence model
Member: Glucose-1-phosphate adenylyltransferase, gene glgC (Daro_0585), UniProt Q47II9, EC 2.7.7.27
  alpha-D-glucose 1-phosphate + ATP + H(+) = ADP-alpha-D-glucose + diphosphate [RHEA:12120]
  Evidence for the pathway: by sequence model
